Organism: Homo sapiens
Location: Cell membrane; Multi-pass membrane protein
General function: Involved in G-protein coupled receptor protein signaling pathway
Specific function: This is one of the several different receptors for 5- hydroxytryptamine (serotonin), a biogenic hormone that functions as a neurotransmitter, a hormone, and a mitogen. This receptor mediates its action by association with G proteins that activate a phosphatidylinositol-calcium second messenger system. This receptor is involved in tracheal smooth muscle contraction, bronchoconstriction, and control of aldosterone production
Domains: 7tm_1 (PF00001)

## Associated metabolites
Calcium; Venlafaxine; Olanzapine; Donepezil; Aripiprazole (PMID 14642974, 17242925, 17265076); Quetiapine; Serotonin; Risperidone; Ziprasidone (PMID 11509214, 12445705, 12530423, 15121646, 17450180, 14728084, 17848919); Methysergide (PMID 10080233, 10455282, 11061982, 11704657, 11720080); Cabergoline (PMID 18691132, 10641988, 20426763, 18992242); Ropinirole (PMID 18691132); Mirtazapine (PMID 10446734, 10446735, 10446738, 10451911, 11063897, 11607047); Loxapine (PMID 12664192); Remoxipride (PMID 9015795); Pramipexole (PMID 18691132, 10641988); Promazine 5-sulfoxide (PMID 17139284, 17016423, 10980325, 12106771); Cyproheptadine (PMID 12233819, 12498911, 1358088, 1403790, 16418149); Chlorpromazine (PMID 10821438, 8593484); Haloperidol (PMID 7520908); Nortriptyline (PMID 7855217); Lisuride (PMID 18691132, 9600588); Cisapride (PMID 11131599, 8423526, 1969947); Trazodone (PMID 10594316, 11714900, 1365657, 15610924, 3039120, 7855217); Thioridazine (PMID 2866233, 7898773, 2423886, 8680734, 9918563); Ergotamine (PMID 2758221, 8014033, 11752352); Apomorphine (PMID 18691132); Paroxetine (PMID 11403977, 11136637); Trimipramine (PMID 8863001); Epinastine (PMID 10596692, 8836655); Propiomazine (PMID 17139284, 17016423); Minaprine (PMID 1361012, 2530096, 2975224, 3836113); 5-O-Desmethyldonepezil (PMID 16045972, 14643839); Flupenthixol (PMID 17111172); Cyclobenzaprine (PMID 12498911, 8884233); Mesoridazine (PMID 15357957, 11561066, 10991983); Promethazine (PMID 9863661, 9258998, 1403790, 2329012, 8584617); Doxepin (PMID 7855217, 309138, 19179941); Nefazodone (PMID 10220119, 10435395, 10577608, 12873632, 14520130, 7649970, 7855217, 9098663); Desipramine (PMID 7855217); Pergolide (PMID 18703043, 18691132, 10641988); Bromocriptine (PMID 18703043, 18691132, 10641988); Chlorprothixene (PMID 3774629, 2891550); Clomipramine (PMID 10682715, 1296670, 14501155, 8558452, 9862411); Paliperidone (PMID 7524043, 7542676, 7520908, 7531353, 11132243, 12211096); Yohimbine (PMID 8032658, 6136920); Methotrimeprazine (PMID 15701205); Acepromazine (PMID 10821438, 8593484); Molindone (PMID 2586632); Pipotiazine (PMID 10821438, 8593484); Thioproperazine (PMID 10821438, 8593484); Thiothixene (PMID 10821438, 8593484); Zuclopenthixol (PMID 8748043, 19644682, 12957216); Fluspirilene (PMID 8935801); Sertindole (PMID 16925508, 7530204, 11594443); Mianserin (PMID 11004734); Amisulpride (PMID 15204055); Cinitapride (PMID 9211565, 9562338); mescaline

## Gene Ontology
Component: cell part; integral to membrane; membrane part; intrinsic to membrane
Process: g-protein coupled receptor protein signaling pathway; cell surface receptor linked signaling pathway; signaling pathway; signaling

## References
PMID 14702039, PMID 15489334, PMID 15057823, PMID 10391209, PMID 11150294, PMID 1722404, PMID 1323014, PMID 8035173, PMID 1330647, PMID 14988405, PMID 8655141, PMID 10581480

Protein: 5-hydroxytryptamine receptor 2A (gene HTR2A, UniProt P28223, HMDBP02658, locus 13q14-q21); also called 5-HT-2, 5-HT-2A, Serotonin receptor 2A